EC 3.4.11.18: methionyl aminopeptidase (BRENDA) (part 13 of 13)
Reaction: release of N-terminal amino acids, preferentially methionine, from peptides and arylamides

Protein in Babesia bovis: BBOV_IV006760 (S6BKQ9) [Munkhjargal 2016]
Substrates and products in Babesia bovis: L-methionine 4-methylcoumaryl-7-amide + H2O -> L-methionine + 7-amino-4-methylcoumarin [Munkhjargal 2016]
Metals and ions in Babesia bovis: Ca2+ (0.1 mM, 120% of initial activity) [Munkhjargal 2016]; Mg2+ (0.1 mM, 146% of initial activity) [Munkhjargal 2016]; Mn2+ (0.1 mM, 344% of initial activity) [Munkhjargal 2016]
Inhibitors (-) in Babesia bovis: amastatin (1 mM, 37.6% of initial activity) [Munkhjargal 2016]; bestatin (1 mM, 35.9% of initial activity) [Munkhjargal 2016]; E-64 (1 mM, 89.1% of initial activity) [Munkhjargal 2016]; EDTA (1 mM, 37.8% of initial activity) [Munkhjargal 2016]; PMSF (1 mM, 82.8% of initial activity) [Munkhjargal 2016]
KM in Babesia bovis: 0.0143 mM for L-methionine 4-methylcoumaryl-7-amide (pH 7.5, temperature not specified in the publication) [Munkhjargal 2016]
Function in Babesia bovis: physiological function (recombinant enzyme is immunogenic, eliciting a high antibody titer in mice. Recombinant MetAP1 stimulates the production of IFN-gamma and IL-12 but not IL-4 in the host) [Munkhjargal 2016]
Localisation in Babesia bovis: cytoplasm (cytoplasm of merozoite) [Munkhjargal 2016]
Subunits in Babesia bovis: x * 40867, calculated from sequence, x * 66800, recombinant GST fusion protein [Munkhjargal 2016]
pH optimum in Babesia bovis: 7.5 [Munkhjargal 2016]
pH range in Babesia bovis: 7.5-8.5 [Munkhjargal 2016]
pI in Babesia bovis: 7 [Munkhjargal 2016]
Application in Babesia bovis: medicine (recombinant MetAP1 is able to provide considerable protection to mice against a Babesia microti challenge infection based on a reduction in peak parasitemia levels and earlier clearance of the parasite as compared with control mice) [Munkhjargal 2016]
Names used in Babesia bovis: MetAP1 [Munkhjargal 2016]

Protein in Streptococcus pneumoniae: B2IQ22 [Arya 2013, Arya 2015]; studied in [Rose 2015]
Substrates and products in Streptococcus pneumoniae: L-Met 4-nitroanilide + H2O -> L-Met + 4-nitroaniline [Arya 2013]; no substrates: 4-nitroanilides of Val, Arg, Leu, Glu, Gly, Lys, Phe, Pro,Tyr, Ile [Arya 2013]; L-methionine 4-nitroanilide + H2O -> L-methionine + 4-nitroaniline [Arya 2015]
Inhibitors (-) in Streptococcus pneumoniae: N-2-[(3,5-difluorophenyl)acetyl]-N-[(3S,7R)-1-methyl-2-oxo-7-phenyl-2,3,4,7-tetrahydro-1H-azepin-3-yl]-L-alaninamide [Rose 2015]; [amino(cyclohexyl)methyl]phosphonic acid (compound selectively inhibits the Streptococcus pneumoniae MetAP in low micromolar range but not the human enzyme. Residue F309 in the human enzyme and M205 in the Streptococcus pneumoniae MetAP at the analogous position render them with different susceptibilities against the inhibitor) [Arya 2015]
Ki in Streptococcus pneumoniae: 0.0079 mM for [amino(cyclohexyl)methyl]phosphonic acid (pH not specified in the publication, temperature not specified in the publication) [Arya 2015]
IC50 in Streptococcus pneumoniae: 0.046 mM for N-2-[(3,5-difluorophenyl)acetyl]-N-[(3S,7R)-1-methyl-2-oxo-7-phenyl-2,3,4,7-tetrahydro-1H-azepin-3-yl]-L-alaninamide (pH not specified in the publication, temperature not specified in the publication) [Rose 2015]
KM in Streptococcus pneumoniae: 0.513 mM for L-Met 4-nitroanilide (pH 7.5, 30°C) [Arya 2013]; 0.543 mM for L-methionine 4-nitroanilide (pH not specified in the publication, temperature not specified in the publication) [Arya 2015]
kcat in Streptococcus pneumoniae: 0.0055 s-1 for L-Met 4-nitroanilide (pH 7.5, 30°C) [Arya 2013]; 0.005 s-1 for L-methionine 4-nitroanilide (pH not specified in the publication, temperature not specified in the publication) [Arya 2015]
kcat/KM in Streptococcus pneumoniae: 0.0108 mM-1 s-1 for L-Met 4-nitroanilide (pH 7.5, 30°C) [Arya 2013]; 10 mM-1 s-1 for L-methionine 4-nitroanilide (pH not specified in the publication, temperature not specified in the publication) [Arya 2015]
Crystal structure in Streptococcus pneumoniae: contains two molecules in the asymmetric unit and well ordered inserts with structural features that corroborate the possible posttranslational modification. Both the new inserts present structurally align with the P-X-X-P motif found in other type I Metionine aminopeptidases as well as the 60 amino acid insert in the human type II. In addition, one of the beta-hairpins within in the catalytic domain undergoes a flip placing a residue which is essential for enzyme activity away from the active site and the beta-hairpin loop of this secondary structure in the active site obstructing substrate binding [Arya 2013]
Names used in Streptococcus pneumoniae: MAP [Rose 2015]

Protein in Bacillus subtilis: isoforms MAP and YflG [You 2005]
Substrates and products in Bacillus subtilis: L-Met-Gly-L-Met-L-Met + H2O -> L-Met + Gly-L-Met-L-Met [You 2005]; L-Met-L-Ala-L-Ser -> L-Met + L-Ala-L-Ser (isoform MAP, 77% of the activity with L-Met-Gly-L-Met-L-Met, isoform YflG, 18% of the activity with L-Met-Gly-L-Met-L-Met) [You 2005]
Metals and ions in Bacillus subtilis: Ca2+ (isoform MAP, may substitute for Co2+) [You 2005]; Cd2+ (isoform MAP, may substitute for Co2+) [You 2005]; Co2+ (required, both isoform MAP and YflG. YflG shows strong preference for Co2+) [You 2005]; Mg2+ (isoform MAP, may substitute for Co2+) [You 2005]; Zn2+ (isoform MAP, may substitute for Co2+) [You 2005]
Specific activity in Bacillus subtilis: 2 µmol/min/mg (isoform MAP, substrate L-Met-L-Ala-L-Ser, pH 7.5, 37°C) [You 2005]; 2.6 µmol/min/mg (isoform MAP, substrate L-Met-Gly-L-Met-L-Met, pH 7.5, 37°C) [You 2005]; 41 µmol/min/mg (isoform YflG, substrate L-Met-L-Ala-L-Ser, pH 7.5, 37°C) [You 2005]; 232 µmol/min/mg (isoform YflG, substrate L-Met-Gly-L-Met-L-Met, pH 7.5, 37°C) [You 2005]
Subunits in Bacillus subtilis: x * 27409, isoform MAP, x * 27209, isoform YflG, mass spectrometry [You 2005]
Molecular weight in Bacillus subtilis: 27209 Da (x * 27409, isoform MAP, x * 27209, isoform YflG, mass spectrometry) [You 2005]; 27409 Da (x * 27409, isoform MAP, x * 27209, isoform YflG, mass spectrometry) [You 2005]

Protein in Enterococcus faecalis: studied in [Kishor 2012]
Substrates and products in Enterococcus faecalis: L-methionine 4-nitroanilide + H2O -> L-Met + 4-nitroaniline [Kishor 2012]; no substrates: Gly 4-nitroanilide , Ala 4-nitroanilide, Ser 7-amido-4-methyl-coumarin, Leu 4-nitroanilide, Glu 4-nitroanilide, Lys 4-nitroanilide and Arg 4-nitroanilide [Kishor 2012]
Metals and ions in Enterococcus faecalis: Co2+ (absolutely required, maximal enzyme activity is observed at 3.0 molar equivalents) [Kishor 2012]; Mn2+ (may substitute for Co2+, about 50% of cobalt activation) [Kishor 2012]; Ni2+ (may substitute for Co2+, maximal enzyme activity is observed at 10.0 molar equivalents) [Kishor 2012]; Zn2+ (may substitute for Co2+, maximal enzyme activity is observed at 10.0 molar equivalents. Activity with Zn2+ is not dependent on pH) [Kishor 2012]
Inhibitors (-) in Enterococcus faecalis: 2,2'-bipyridine (maximum inhibition is observed in the presence of CoCl2 rather than other metal ions) [Kishor 2012]
IC50 in Enterococcus faecalis: 0.000667 mM for 2,2'-bipyridine (pH 7.5, 30°C) [Kishor 2012]
KM in Enterococcus faecalis: 0.000247 mM for L-methionine 4-nitroanilide (pH 7.5, 30°C) [Kishor 2012]
kcat in Enterococcus faecalis: 0.0043 s-1 for L-methionine 4-nitroanilide (pH 7.5, 30°C) [Kishor 2012]
pH optimum in Enterococcus faecalis: 7.5 (highest activity in presence of Co2+, Mn2+, Ni2+) [Kishor 2012]
Crystal structure in Enterococcus faecalis: apo-form of enzyme and modeling of inhibitor 2,2'-bipyridine. One of the rings of 2,2'-bipyridine that points into the S1 pocket is surrounded by residues Tyr60, Tyr63, Trp218, and Cys68, while the other ring points towards the surface of the protein that does not make any contact with the protein, except with the metal ion [Kishor 2012]
Cloning in Enterococcus faecalis: expression in Escherichia coli [Kishor 2012]

Protein in Plasmodium vivax: PVX_094985 (A5K7H9) [Kang 2015]
Substrates and products in Plasmodium vivax: L-methionine 4-methylcoumaryl-7-amide + H2O -> L-methionine + 7-amino-4-methylcoumarin [Kang 2015]
Metals and ions in Plasmodium vivax: Mn2+ (best activator, maximum activity at 1 mM, decrease above) [Kang 2015]
Inhibitors (-) in Plasmodium vivax: EDTA (1 mM, about 10% residual activity. The aminopeptidase activity of the EDTA-inactivated enzyme is successfully restored by Mn2+) [Kang 2015]
Specific activity in Plasmodium vivax: 436 µmol/min/mg (pH 7.5, 25°C) [Kang 2015]
Subunits in Plasmodium vivax: x * 52100, calculated, x * 53000, SDS-PAGE [Kang 2015]
Molecular weight in Plasmodium vivax: 52100 Da (x * 52100, calculated, x * 53000, SDS-PAGE) [Kang 2015]; 53000 Da (x * 52100, calculated, x * 53000, SDS-PAGE) [Kang 2015]
pH optimum in Plasmodium vivax: 7.5 [Kang 2015]
pH range in Plasmodium vivax: 7-8 [Kang 2015]
pI in Plasmodium vivax: 7.4 (calculated) [Kang 2015]
Thermal stability in Plasmodium vivax: 50 °C (unstable above) [Kang 2015]
Cloning in Plasmodium vivax: expression in Escherichia coli [Kang 2015]
Names used in Plasmodium vivax: PVX_094985 [Kang 2015]

Protein in Danio rerio: metap2b (Q7SXK1) [Zhang 2006]; studied in [Ma 2011]
Natural substrates and products in Danio rerio: Met-peptide + H2O -> Met + peptide [Zhang 2006]
Inhibitors (-) in Danio rerio: bengamide E (nonspecific inhibitor) [Zhang 2006]; fumagillin (specific inhibitor) [Zhang 2006]; TNP-470 (specific inhibitor) [Zhang 2006]; fumagillin [Ma 2011]
Function in Danio rerio: physiological function (knockdown perturbed angiogenesis) [Ma 2011]
Expression in Danio rerio: ubiquitous at 6 hours postfertilization, predominantly in eye, brain and intersomitic regions at 2 hours postfertilization, also in developing heart at 30 hours postfertilization [Ma 2011]
Source tissue in Danio rerio: embryo [Zhang 2006, Ma 2011]
Cloning in Danio rerio: mRNA used for rescue assay [Ma 2011]
Names used in Danio rerio: MetAP-2 [Zhang 2006]; methionine aminopeptidase 2 [Zhang 2006, Ma 2011]

Protein in Hordeum vulgare: E0A9F0 (cv. Dongbori) [Jeong 2011]
Substrates and products in Hordeum vulgare: Met-S-Gly-Phe + H2O -> L-methionine + ? [Jeong 2011]
Metals and ions in Hordeum vulgare: Co2+ [Jeong 2011]
Inhibitors (-) in Hordeum vulgare: EDTA [Jeong 2011]
Function in Hordeum vulgare: physiological function (stronger freezing tolerance (transgenic Arabidopsis plants)) [Jeong 2011]
Expression in Hordeum vulgare: up-regulated (low temperature, abscisic acid treatment) [Jeong 2011]
Localisation in Hordeum vulgare: nucleus (translocated from the nucleus to the cytoplasm in response to low-temperature (observed in onion cells which transiently express a GFP fusion protein)) [Jeong 2011]
Cloning in Hordeum vulgare: glutathione-S-transferase fusion protein expressed in Escherichia coli BL21(DE3), expressed in Arabidopsis [Jeong 2011]
Purification in Hordeum vulgare: commercial GST gene fusion purification system, GST protein removed [Jeong 2011]
Names used in Hordeum vulgare: methionine aminopeptidase (nuclear localization signal at C-terminal end) [Jeong 2011]

Protein in Salmonella enterica subsp. enterica serovar Typhimurium: studied in [Wingfield 1989]
Metals and ions in Salmonella enterica subsp. enterica serovar Typhimurium: Co2+ (stimulates) [Wingfield 1989]; Co2+ (loosely associated with the enzyme protein) [Wingfield 1989]; the purified preparations do not contain significant amounts of any metal. Enzymatically important metal is loosely associated and lost during enzyme purification [Wingfield 1989]
Subunits in Salmonella enterica subsp. enterica serovar Typhimurium: monomer (1 * 35500, SDS-PAGE) [Wingfield 1989]
Molecular weight in Salmonella enterica subsp. enterica serovar Typhimurium: 29140 Da (sedimentation equilibrium measurement) [Wingfield 1989]; 29290 Da (calculation from nucleotide sequence) [Wingfield 1989]; 35500 Da (1 * 35500, SDS-PAGE) [Wingfield 1989]
Purification in Salmonella enterica subsp. enterica serovar Typhimurium: recombinant peptidase M is also purified from Escherichia coli [Wingfield 1989]

Protein in Synechocystis sp. PCC 6803: studied in [Drath 2009]
Substrates and products in Synechocystis sp. PCC 6803: L-Met-peptide + H2O -> L-Met + peptide [Drath 2009]
Metals and ions in Synechocystis sp. PCC 6803: Co2+ (requires Zn2+, Co2+, or Mg2+ as cofactor) [Drath 2009]; Fe2+ (requires Zn2+, Co2+, or Mg2+ as cofactor) [Drath 2009]; Zn2+ (requires Zn2+, Co2+, or Mg2+ as cofactor) [Drath 2009]
Variants in Synechocystis sp. PCC 6803: the map-2 deficient mutant is severely impaired in surviving conditions of prolonged nitrogen starvation and high light exposure [Drath 2009]
Names used in Synechocystis sp. PCC 6803: MAP-2 [Drath 2009]; MetAP-2 [Drath 2009]; methionine aminopeptidase-2 [Drath 2009]

Protein in Mycobacterium tuberculosis variant bovis: A0A0H3M2X0, A0A0H3M9T2 (A0A0H3M2X0: isoform MapA; A0A0H3M9T2: isoform MapB) [Vanunu 2019]
Substrates and products in Mycobacterium tuberculosis variant bovis: Met-7-amido-4-methylcoumarin + H2O -> Met + 7-amino-4-methylcoumarin [Vanunu 2019]
Function in Mycobacterium tuberculosis variant bovis: physiological function (isoform mapA is dispensable for growth of bacteria. Double-deletion mutants of isoforms MapA and MapB as well as the introduction of point mutations into mapB show partial, but not full, redundancy between MapB and MapA) [Vanunu 2019]; physiological function (isoform mapB is indispensable for growth of bacteria. Double-deletion mutants of isoforms MapA and MapB as well as the introduction of point mutations into mapB show partial, but not full, redundancy between MapB and MapA) [Vanunu 2019]
Variants in Mycobacterium tuberculosis variant bovis: B255L (no substantial growth defect in comparison to the growth of control strains) [Vanunu 2019]; V18G (no substantial growth defect in comparison to the growth of control strains) [Vanunu 2019]; V18G/W55L (mutant has traces of enzymatic activity, and has no substantial growth defect in comparison to the growth of control strains. When isof0orm MapA is present, the 8% activity of MapB mutant V18G/W255L is sufficient for viability and normal growth, whereas bacteria without MapA can retrieve no viable colonies) [Vanunu 2019]
Names used in Mycobacterium tuberculosis variant bovis: MapB [Vanunu 2019]

Protein in Xenopus laevis: metap2.L (Q7ZY93) [Noguchi 2007]
Natural substrates and products in Xenopus laevis: Met-peptide + H2O -> Met + peptide [Noguchi 2007]
Source tissue in Xenopus laevis: ovary [Noguchi 2007]
Molecular weight in Xenopus laevis: 65000 Da (SDS-PAGE) [Noguchi 2007]
Purification in Xenopus laevis: ammonium sulfate fractionation, DEAE Toyopearl column chromatography, and Q Sepharose Fast Flow column chromatography [Noguchi 2007]
Names used in Xenopus laevis: MetAP2 [Noguchi 2007]; methionine aminopeptidase II [Noguchi 2007]

Protein in Callithrix jacchus: marmoset [Priest 2009]
Substrates and products in Callithrix jacchus: L-Met-Gly-L-Trp-L-Met-L-Asp + H2O -> L-Met + Gly-L-Trp-L-Met-L-Asp [Priest 2009]
Inhibitors (-) in Callithrix jacchus: [(1R)-1-carbamoyl-2-methyl-propyl]-carbamic acid-(3R,4S,5S,6R)-5-methoxy-4-[(2R,3R)-2-methyl-3-(3-methylbut-2-enyl)oxiranyl]-1-oxaspiro(2,5)oct-6-yl ester (PPI-2458, potent inhibitor) [Priest 2009]
Source tissue in Callithrix jacchus: blood [Priest 2009]; spleen [Priest 2009]
Names used in Callithrix jacchus: MetAP-2 [Priest 2009]; methionine aminopeptidase-2 [Priest 2009]

Protein in Enterocytozoon bieneusi: B7XJ30 [Alvarado 2009]
Substrates and products in Enterocytozoon bieneusi: active site structure and substrate binding, overview [Alvarado 2009]
Inhibitors (-) in Enterocytozoon bieneusi: fumagillin (binding structure, overview. Fumagillin and its analogues show inhibitory activity in vitro and in animal models of microsporidiosis and human infections due to Enterocytozoon bieneusi) [Alvarado 2009]; TNP-470 (binding structure, overview) [Alvarado 2009]
Subunits in Enterocytozoon bieneusi: EbMetAP2 structure analysis by homology modelling using the structure of EcMetAP2 from Enterocytozoon cuniculi [Alvarado 2009]
Names used in Enterocytozoon bieneusi: MetAP2 [Alvarado 2009]; methionine aminopeptidase type 2 [Alvarado 2009]

Protein in Oryctolagus cuniculus: studied in [Yoshida 1972]
Natural substrates and products in Oryctolagus cuniculus: Met-peptide + H2O -> Met + peptide (the biological function is removing the terminal methionine from nascent peptides) [Yoshida 1972]
Substrates and products in Oryctolagus cuniculus: the enzyme hydrolyzes NH2-terminal methionine from methionyl peptides longer than tetrapeptides and from shorter methionyl peptides with blocked carboxy ends [Yoshida 1972]
Localisation in Oryctolagus cuniculus: not bound to ribosomes [Yoshida 1972]
Source tissue in Oryctolagus cuniculus: erythrocyte [Yoshida 1972]; reticulocyte [Yoshida 1972]

Protein in Mycobacterium tuberculosis H37Rv: map (P9WK19) [Addlagatta 2005b]; map (P9WK19) (isozyme MetAP1c encoded by gene mapB) [Lu 2010b]; map (P9WK19), map-1 (P9WK21) [Narayanan 2012]
Substrates and products in Mycobacterium tuberculosis H37Rv: L-methionyl 4-methylcoumarin-7-amide + H2O -> L-methionine + 7-amino-4-methylcoumarin (fluorogenic substrate) [Lu 2010b]; L-Met 4-nitroanilide + H2O -> L-Met + 4-nitroaniline [Narayanan 2012]

Protein in Streptococcus pneumoniae CGSP14: B2IQ22 [Arya 2013, Arya 2015]
Substrates and products in Streptococcus pneumoniae CGSP14: L-Met 4-nitroanilide + H2O -> L-Met + 4-nitroaniline [Arya 2013]; no substrates: 4-nitroanilides of Val, Arg, Leu, Glu, Gly, Lys, Phe, Pro,Tyr, Ile [Arya 2013]; L-methionine 4-nitroanilide + H2O -> L-methionine + 4-nitroaniline [Arya 2015]

Protein in Haemophilus influenzae: studied in [Rose 2015]
Inhibitors (-) in Haemophilus influenzae: N-2-[(3,5-difluorophenyl)acetyl]-N-[(3S,7R)-1-methyl-2-oxo-7-phenyl-2,3,4,7-tetrahydro-1H-azepin-3-yl]-L-alaninamide [Rose 2015]
IC50 in Haemophilus influenzae: 0.06 mM for N-2-[(3,5-difluorophenyl)acetyl]-N-[(3S,7R)-1-methyl-2-oxo-7-phenyl-2,3,4,7-tetrahydro-1H-azepin-3-yl]-L-alaninamide (pH not specified in the publication, temperature not specified in the publication) [Rose 2015]
Names used in Haemophilus influenzae: MAP [Rose 2015]

Protein in Thermotoga maritima: studied in [Spraggon 2004]
Crystal structure in Thermotoga maritima: apo-enzyme without any active-site metals [Spraggon 2004]
Names used in Thermotoga maritima: TM1478 [Spraggon 2004]

Protein in Encephalitozoon hellem: MAP2 (Q6XMH6) [Zhang 2005]
pH optimum in Encephalitozoon hellem: 6.5 [Zhang 2005]

Protein in Encephalitozoon intestinalis: MAP2 (Q6XMH7) [Zhang 2005]
pH optimum in Encephalitozoon intestinalis: 6.5 [Zhang 2005]

Protein in Halobacterium salinarum / Natronomonas pharaonis: studied in [Falb 2006]
Names used in Halobacterium salinarum / Natronomonas pharaonis: methionine aminopeptidase [Falb 2006]

Protein in Mycolicibacterium smegmatis mc(2)155 / ATCC 700084: studied in [Narayanan 2008]
Substrates and products in Mycolicibacterium smegmatis mc(2)155 / ATCC 700084: L-Met-p-nitroanilide + H2O -> L-Met + p-nitroaniline [Narayanan 2008]

Protein in Enterocytozoon bieneusi H348: B7XJ30 [Alvarado 2009]
Substrates and products in Enterocytozoon bieneusi H348: active site structure and substrate binding, overview [Alvarado 2009]

Protein in Acinetobacter baumannii ATCC 17978: A0A1E3MBK2 [Yuan 2011]
Substrates and products in Acinetobacter baumannii ATCC 17978: Met-4-methylcoumaryl-7-amide + H2O -> Met + 7-amino-4-methylcoumarin [Yuan 2011]

Protein in Escherichia coli K-12 MG1655: studied in [Shapiro 2011]
Substrates and products in Escherichia coli K-12 MG1655: Met-Gly-Met-Met + H2O -> L-methionine + Gly-Met-Met [Shapiro 2011]

Protein in Mycobacterium tuberculosis ATCC 25618: map (P9WK19) [Reddi 2014, Reddi 2016]
Substrates and products in Mycobacterium tuberculosis ATCC 25618: L-Met 4-nitroanilide + H2O -> L-Met + 4-nitroaniline [Reddi 2016]

Protein in Plasmodium vivax Salvador I: PVX_094985 (A5K7H9) [Kang 2015]
Substrates and products in Plasmodium vivax Salvador I: L-methionine 4-methylcoumaryl-7-amide + H2O -> L-methionine + 7-amino-4-methylcoumarin [Kang 2015]

Protein in Leishmania donovani BPK282A1: E9BF82 [Kumar 2017]
Substrates and products in Leishmania donovani BPK282A1: L-methionine 4-methylcoumaryl-7-amide + H2O -> L-methionine + 7-amino-4-methylcoumarin [Kumar 2017]

Protein in Salmonella enterica subsp. enterica serovar Typhimurium TN2529: studied in [Wingfield 1989]

Protein in Halobacterium salinarum RF1 / Natronomonas pharaonis NRC-1: studied in [Falb 2006]

References:
[Yoshida 1972] Yoshida, A.; Lin, M. NH2 -terminal formylmethionine- and NH2 -terminal methionine-cleaving enzymes in rabbits (1972), J. Biol. Chem., 247, 952-957.
[Wingfield 1989] Wingfield, P.; Graber, P.; Turcatti, G.; Movva, N.R.; Pelletier, M.; Craig, S.; Rose, K.; Miller, C.G. Purification and characterization of a methionine-specific aminopeptidase from Salmonella typhimurium (1989), Eur. J. Biochem., 180, 23-32.
[Addlagatta 2005b] Addlagatta, A.; Quillin, M.L.; Omotoso, O.; Liu, J.O.; Matthews, B.W. Identification of an SH3-binding motif in a new class of methionine aminopeptidases from Mycobacterium tuberculosis suggests a mode of interaction with the ribosome (2005), Biochemistry, 44, 7166-7174.
[You 2005] You, C.; Lu, H.; Sekowska, A.; Fang, G.; Wang, Y.; Gilles, A.M.; Danchin, A. The two authentic methionine aminopeptidase genes are differentially expressed in Bacillus subtilis (2005), BMC Microbiol., 5, 57.
[Zhang 2005] Zhang, H.; Huang, H.; Cali, A.; Takvorian, P.M.; Feng, X.; Zhou, G.; Weiss, L.M. Investigations into microsporidian methionine aminopeptidase type 2: a therapeutic target for microsporidiosis (2005), Folia Parasitol., 52, 182-192.
[Spraggon 2004] Spraggon, G.; Schwarzenbacher, R.; Kreusch, A.; McMullan, D.; Brinen, L.S.; Canaves, J.M.; Dai, X.; Deacon, A.M.; Elsliger, M.A.; Eshagi, S.; Floyd, R.; Godzik, A.; Grittini, C.; Grzechnik, S.K.; Jaroszewski, L.; Karlak, C.; Klock, H.E.; Koesema, E.; Kovarik, J.S.; Kuhn, P.; McPhillips, T.M.; Miller, M.D.; Morse, A.; Moy, K.; Ouyang, J.; Page, R.; Quijano, K.; Rezezadeh, F.; Robb, A.; Sims, E.; Stevens, R.C.; van den Bedem, H.; Velasquez, J.; Vincent, J.; von Delft, F.; Wang, X.; West, B.; Wolf, G.; Xu, Q.; Hodgson, K.O.; Wooley, J.; Lesley, S.A.; Wilson, I.A. Crystal structure of a methionine aminopeptidase (TM1478) from Thermotoga maritima at 1.9 A resolution (2004), Proteins, 56, 396-400.
[Zhang 2006] Zhang, Y.; Yeh, J.R.; Mara, A.; Ju, R.; Hines, J.F.; Cirone, P.; Griesbach, H.L.; Schneider, I.; Slusarski, D.C.; Holley, S.A.; Crews, C.M. A chemical and genetic approach to the mode of action of fumagillin (2006), Chem. Biol., 13, 1001-1009.
[Noguchi 2007] Noguchi, S.; Komiya, T.; Eguchi, H.; Shirahata, A.; Nikawa, J.; Kawamura, M. Methionine aminopeptidase II: A molecular chaperone for sarcoplasmic reticulum calcium ATPase (2007), J. Membr. Biol., 215, 105-110.
[Falb 2006] Falb, M.; Aivaliotis, M.; Garcia-Rizo, C.; Bisle, B.; Tebbe, A.; Klein, C.; Konstantinidis, K.; Siedler, F.; Pfeiffer, F.; Oesterhelt, D. Archaeal N-terminal protein maturation commonly involves N-terminal acetylation: a large-scale proteomics survey (2006), J. Mol. Biol., 362, 915-924.
[Narayanan 2008] Narayanan, S.S.; Ramanujan, A.; Krishna, S.; Nampoothiri, K.M. Purification and biochemical characterization of methionine aminopeptidase (MetAP) from Mycobacterium smegmatis mc2155 (2008), Appl. Biochem. Biotechnol., 151, 512-521.
[Priest 2009] Priest, R.C.; Spaull, J.; Buckton, J.; Grimley, R.L.; Sims, M.; Binks, M.; Malhotra, R. Immunomodulatory activity of a methionine aminopeptidase-2 inhibitor on B cell differentiation (2009), Clin. Exp. Immunol., 155, 514-522.
[Drath 2009] Drath, M.; Baier, K.; Forchhammer, K. An alternative methionine aminopeptidase, MAP-2, is required for nitrogen starvation and high-light acclimation in the cyanobacterium Synechocystis sp. PCC 6803 (2009), Microbiology, 155, 1427-1439.
[Lu 2010b] Lu, J.P.; Chai, S.C.; Ye, Q.Z. Catalysis and inhibition of Mycobacterium tuberculosis methionine aminopeptidase (2010), J. Med. Chem., 53, 1329-1337.
[Alvarado 2009] Alvarado, J.J.; Nemkal, A.; Sauder, J.M.; Russell, M.; Akiyoshi, D.E.; Shi, W.; Almo, S.C.; Weiss, L.M. Structure of a microsporidian methionine aminopeptidase type 2 complexed with fumagillin and TNP-470 (2009), Mol. Biochem. Parasitol., 168, 158-167.
[Yuan 2011] Yuan, H.; Chai, S.C.; Lam, C.K.; Howard Xu, H.; Ye, Q.Z. Two methionine aminopeptidases from Acinetobacter baumannii are functional enzymes (2011), Bioorg. Med. Chem. Lett., 21, 3395-3398.
[Ma 2011] Ma, A.C.; Fung, T.K.; Lin, R.H.; Chung, M.I.; Yang, D.; Ekker, S.C.; Leung, A.Y. Methionine aminopeptidase 2 is required for hematopoietic stem cell initiation and proliferation (2011), Blood, 118, 5448-5457.
[Shapiro 2011] Shapiro, A.B.; Gao, N.; Thresher, J.; Walkup, G.K.; Whiteaker, J. A high-throughput absorbance-based assay for methionine produced by methionine aminopeptidase using S-adenosyl-L-methionine synthetase (2011), J. Biomol. Screen., 16, 494-505.
[Jeong 2011] Jeong, H.J.; Shin, J.S.; Ok, S.H. Barley DNA-binding methionine aminopeptidase, which changes the localization from the nucleus to the cytoplasm by low temperature, is involved in freezing tolerance (2011), Plant Sci., 180, 53-60.
[Reddi 2014] Reddi, R.; Arya, T.; Kishor, C.; Gumpena, R.; Ganji, R.J.; Bhukya, S.; Addlagatta, A. Selective targeting of the conserved active site cysteine of Mycobacterium tuberculosis methionine aminopeptidase with electrophilic reagents (2014), FEBS J., 281, 4240-4248.
[Kishor 2012] Kishor, C.; Gumpena, R.; Reddi, R.; Addlagatta, A. Structural studies of Enterococcus faecalis methionine aminopeptidase and design of microbe specific 2,2'-bipyridine based inhibitors (2012), MedChemComm, 3, 1406-1412.
[Narayanan 2012] Narayanan, S.S.; Nampoothiri, K.M. Biochemical characterization of recombinant methionine aminopeptidases (MAPs) from Mycobacterium tuberculosis H37Rv (2012), Mol. Cell. Biochem., 365, 191-202.
[Arya 2013] Arya, T.; Kishor, C.; Saddanapu, V.; Reddi, R.; Addlagatta, A. Discovery of a new genetic variant of methionine aminopeptidase from Streptococci with possible post-translational modifications: biochemical and structural characterization (2013), PLoS ONE, 8, e75207.
[Kang 2015] Kang, J.; Ju, J.; Kim, J.; Ju, H.; Lee, J.; Lee, K.; Lee, W.; Sohn, W.; Kim, T.; Na, B. Expression and biochemical characterization of a type I methionine aminopeptidase of Plasmodium vivax (2015), Protein Expr. Purif., 108, 48-53.
[Rose 2015] Rose, J.A.; Lahiri, S.D.; McKinney, D.C.; Albert, R.; Morningstar, M.L.; Shapiro, A.B.; Fisher, S.L.; Fleming, P.R. Novel broad-spectrum inhibitors of bacterial methionine aminopeptidase (2015), Bioorg. Med. Chem. Lett., 25, 3301-3306 .
[Vanunu 2019] Vanunu, M.; Schall, P.; Reingewertz, T.H.; Chakraborti, P.K.; Grimm, B.; Barkan, D. MapB protein is the essential methionine aminopeptidase in Mycobacterium tuberculosis (2019), Cells, 8, 393 .
[Arya 2015] Arya, T.; Reddi, R.; Kishor, C.; Ganji, R.J.; Bhukya, S.; Gumpena, R.; McGowan, S.; Drag, M.; Addlagatta, A. Identification of the molecular basis of inhibitor selectivity between the human and streptococcal type I methionine aminopeptidases (2015), J. Med. Chem., 58, 2350-2357 .
[Reddi 2016] Reddi, R.; Singarapu, K.K.; Pal, D.; Addlagatta, A. The unique functional role of the C-HS hydrogen bond in the substrate specificity and enzyme catalysis of type 1 methionine aminopeptidase (2016), Mol. Biosyst., 12, 2408-2416 .
[Kumar 2017] Kumar, R.; Tiwari, K.; Dubey, V.K. Methionine aminopeptidase 2 is a key regulator of apoptotic like cell death in Leishmania donovani (2017), Sci. Rep., 7, 95 .
[Munkhjargal 2016] Munkhjargal, T.; Ishizaki, T.; Guswanto, A.; Takemae, H.; Yokoyama, N.; Igarashi, I. Molecular and biochemical characterization of methionine aminopeptidase of Babesia bovis as a potent drug target (2016), Vet. Parasitol., 221, 14-23 .